EC 3.2.1.212: endo-(1->4)-fucoidanase

Reaction catalysed:
- endohydrolysis of (1->4)-alpha-L-fucoside linkages in fucan
Other names: alpha-L-fucosidase; poly(1,4-alpha-L-fucoside-2/3-sulfate) glycanohydrolase
Comments:
- The enzyme specifically hydrolyzes (1->4)-alpha-L-fucoside linkages in fucan.
- Fucans are found mainly in different species of seaweed and are sulfated polysaccharides with a backbone of (1->3)-linked or alternating (1->3)- and (1->4)-linked alpha-L-fucopyranosyl residues.
- In the literature, the sulfated polysaccharides are often called fucoidans.
- Fucoidans include polysaccharides with a relatively low proportion of fucose and some polysaccharides that have a backbone composed of other saccharides with fucose in the branching side chains.
- The sulfation of the alpha-L-fucopyranosyl residues may occur at positions 2 and 3.
- The enzyme degrades fucan to sulfated alpha-L-fucooligosaccharides but neither L-fucose nor small fucooligosaccharides are produced.
- Formerly EC 3.2.1.44.
Class: Hydrolases (EC 3.-.-.-) > Glycosylases (EC 3.2.-.-) > Glycosidases, i.e. enzymes hydrolyzing O- and S-glycosyl compounds (EC 3.2.1.-)
